Pathway figure: A proposed overview of AMPK-dependent regulation of post-MI scar formation in the aged heart
Paper: AICAR-dependent AMPK Activation Improves Scar Formation in the Aged Heart in a Murine Model of Reperfused Myocardial Infarction. Katarzyna A. Cieslik, et al. J Mol Cell Cardiol. ;63:10.1016/j.yjmcc.2013.07.005. PMC3820161, Figure 8
Automatic matches of the figure's words to Homo sapiens gene names (unchecked): PRKAG3, PRKAG2, RPS4X, PRKAA1, PRKAB2, PRKAG1, PRKAB1, PRKAA2

Caption: A proposed overview of AMPK-dependent regulation of post-MI scar formation in the aged heart. AICAR treatment in the aged heart activates AMPK. AMPK phosphorylation increases TGF-β responsiveness via activation of a non-canonical TGF-β pathway. Enhanced TGF-β signaling results in increased collagen and α-SMA expressions. Elevated collagen deposition and scar contraction leads to the formation of a competent scar that improves postishemic heart function and prevents adverse remodeling.
